Reaction: L-Serine <-> L-Serine (SABIO-RK)

Homo sapiens: enzyme, SFXN1 (Q9H9B4). Source: SFXN1 is a mitochondrial serine transporter required for one-carbon metabolism (PMID 30442778).
  L-Serine => L-Serine; rate law Michaelis-Menten; recombinant; 30 °C; concentration(L-Serine) 0 to 0.001 M, Km(L-Serine) 0.00017 M, Vmax 1.367e-13 mol/s
Mus musculus: enzyme, Slc36a2 (Q8BHK3). Source: Functional characterization of two novel mammalian electrogenic proton-dependent amino acid cotransporters (PMID 11959859).
  L-Serine => L-Serine; rate law Michaelis-Menten; recombinant; pH 6.5; Km(L-Serine) 0.043 ± 0.004 M
Mus musculus: enzyme, Slc36a1 (Q8K4D3). Source: Functional characterization of two novel mammalian electrogenic proton-dependent amino acid cotransporters (PMID 11959859).
  L-Serine => L-Serine; rate law Michaelis-Menten; recombinant; pH 6.5; Km(L-Serine) 0.069 ± 0.005 M
Rattus norvegicus: enzyme, Slc7a8 (Q9WVR6), Slc3a2 (Q794F9), Slc7a8 (Q9WVR6). Source: Identification and functional characterization of a Na+-independent neutral amino acid transporter with broad substrate selectivity (PMID 10391916).
  L-Serine => L-Serine; tissue small intestine; rate law Michaelis-Menten; recombinant; pH 7.4; Km(L-Serine) 0.000116 M, concentration(L-Serine) 3e-06 to 0.003 M